SynGO synapse annotation of Grin2b
GO-CAM causal activity model. Organism: Rattus norvegicus.
Rationale: Localisation of NMDR subunits with immunogold EM. 8/9/2017 Pim - Fig.4 show pre and postsynaptic localization in mossy fiber synapses. - Based on the known transmembrane topology of the protein, the "integral component of ... membrane" term was chosen.. Experimental description: For postembedding immunogold cytochemistry, three adult male Wistar rats (150-250g, Scanbur, Sollentuna, Sweden) were deeply anesthetized with pentobarbital and fixed by transcardiac perfusion, with a mixture of 0.1% glutaraldehyde and 4% paraformaldehyde in phosphate buffer (pH 7.4; 50 mL/ min for 20 min), after a brief flush of 5% dextran (MW 70,000) in the same buffer.

Annotated activities:
1. activity of Grin2b [PMID 23159309]
   occurs in: postsynaptic density membrane (part of hippocampal mossy fiber to CA3 synapse) [PMID 23159309]

Gene products: Grin2b